# 5-hydroxy-CTP diphosphatase (CTP pyrophosphohydrolase, nudG, UniProt P77788)

Organism: Escherichia coli K-12
EC: 3.6.1.65

## Function
Involved in hydrolase activity. Specific for pyrimidine substrates. Acts on 5-methyl- dCTP, CTP and dCTP in decreasing order.

## Reactions catalysed
Water + 2-Hydroxydeoxyadenosine 5'-triphosphate => Pyrophosphate + 2-hydroxy-dAMP